# DNA repair complex (PNKP-XRCC4-LigIV)

Organism: Homo sapiens
Source: CORUM
Cell line: HEK293T cells
Purification: anti tag coimmunoprecipitation
Reference: PMID 15385968

Interaction of PNK with XRCC4 is dependent on the phosphothreonine-binding activity of the FHA domain.

Subunits (3):
- LIG4 (DNA ligase 4): DNA ligase 4
- PNKP (polynucleotide kinase 3'-phosphatase): Bifunctional polynucleotide phosphatase/kinase
- XRCC4 (X-ray repair cross complementing 4): DNA repair protein XRCC4

Synonyms: LIG4-PNKP-XRCC4 complex; DNA ligase IV-XRCC4-PNK complex
Functions: DNA binding; DNA repair
